Pathway figure: Pathway choice in replication-coupled ICL repair
Paper: Recombination and restart at blocked replication forks. Ralph Scully, et al. Curr Opin Genet Dev. ;71:154-162. PMC9006750, F1
Possible Homo sapiens genes, matched automatically to the figure's text: TRAIP, NEIL3, VCP, FANCM

Caption: Bidirectional fork stalling activates TRAIP (orange), which ubiquitinates CMG components in trans (MCM subunits shown in pink). Short ubiquitin chains recruit NEIL3 glycosylase, providing an opportunity for direct unhooking of ICL. TLS: Translesional synthesis. Long ubiquitin chains recruit the p97/VCP ATPase, which extracts replisome components and disassembles the replisome. FANCM recognizes the collapsed fork and recruits the FA core complex, which activates FANCD2-I by monoubiquitination. Green dashed arrow: fork reversal. Activated FANCD2-I forms a sliding clamp on dsDNA—possibly cloaking the reannealed parental strands of the reversed fork, as shown. Fork reversal and D2-I monoubiquitination are both required for activation of SLX4-XPF. XPF-mediated incisions (red triangles) unhook the ICL, setting up gap filling by TLS and repair of the two-ended DSB by conservative ‘short tract’ HR.
